RPL24A (SGD:S000002999)
GO-CAM causal activity model. Organism: Saccharomyces cerevisiae S288C.

Annotated activities:
- RPL24A has RNA binding [direct assay: PMID 6337137]
Other statements:
- RPL24A (part of cytosolic large ribosomal subunit) [direct assay: PMID 11983894]